Organism: Homo sapiens

Steps in order:

Reaction 1: DREAM complex binds the RBL1 gene promoter
The DREAM complex binds the RBL1 (p107) gene promoter (Litovchick et al. 2007).
RBL1 gene + DREAM complex => DREAM complex:RBL1 gene
Compartment: nucleoplasm
Where:
  DREAM complex = complex of p130:E2F4/5:DP1/2, p-MuvB complex
  p130:E2F4/5:DP1/2 = complex of TFDP1,TFDP2, RBL2, E2F4/5
  TFDP1,TFDP2 = any of TFDP1, TFDP2
  E2F4/5 = any of E2F4, E2F5
  p-MuvB complex = complex of p-S28-LIN52, RBBP4, LIN37, LIN54, LIN9
  p-S28-LIN52: with O-phospho-L-serine at 28
  DREAM complex:RBL1 gene = complex of RBL1 gene, DREAM complex
Evidence (PubMed): 17531812
Follows, from another pathway: p130 (RBL2) associates with MuvB to form DREAM complex
Next: step 2

Reaction 2: RBL1 gene expression is repressed by the DREAM complex
The DREAM complex directly represses transcription of the RBL1 gene (Litovchick et al. 2007).
RBL1 gene => RBL1
Compartment: nucleoplasm
Negative regulators: DREAM complex:RBL1 gene (active unit: DREAM complex)
Evidence (PubMed): 17531812
Leads on, in another pathway, to: p107 (RBL1) binds CyclinE/A:CDK2

Reaction 3: DREAM complex binds the E2F1 gene promoter
The DREAM complex binds the promoter of the E2F1 gene (Litovchick et al. 2007).
E2F1 gene + DREAM complex => DREAM complex:E2F1 gene
Compartment: nucleoplasm
Where:
  DREAM complex:E2F1 gene = complex of E2F1 gene, DREAM complex
Evidence (PubMed): 17531812
Follows, from another pathway: p130 (RBL2) associates with MuvB to form DREAM complex
Next: step 4

Reaction 4: E2F1 gene transcription is inhibited by the DREAM complex, RBL1 and RBL2
Transcription of the E2F1 gene is directly inhibited by the DREAM complex (Litovchick et al. 2007). E2F1 transcription is also directly inhibited by the complex of HDAC1 and RBL1 (p107) or RBL2 (p130) (Rayman et al. 2002).
E2F1 gene => E2F1
Compartment: nucleoplasm
Negative regulators: HDAC1:RBL2:E2F4,E2F5:TFDP1,TFDP2; HDAC1:RBL1:E2F4:TFDP1,TFDP2:E2F1 gene (active unit: HDAC1:RBL2:E2F4,E2F5:TFDP1,TFDP2; HDAC1:RBL1:E2F4:TFDP1,TFDP2) | DREAM complex:E2F1 gene (active unit: DREAM complex)
Where:
  HDAC1:RBL2:E2F4,E2F5:TFDP1,TFDP2; HDAC1:RBL1:E2F4:TFDP1,TFDP2:E2F1 gene = complex of E2F1 gene, HDAC1:RBL2:E2F4,E2F5:TFDP1,TFDP2; HDAC1:RBL1:E2F4:TFDP1,TFDP2
  HDAC1:RBL2:E2F4,E2F5:TFDP1,TFDP2; HDAC1:RBL1:E2F4:TFDP1,TFDP2 = any of HDAC1:RBL2:E2F4/5:DP1/2, HDAC1:p107:E2F4:DP1/2
  HDAC1:RBL2:E2F4/5:DP1/2 = complex of p130:E2F4/5:DP1/2, HDAC1
  HDAC1:p107:E2F4:DP1/2 = complex of p107:E2F4:DP1/2, HDAC1
  p107:E2F4:DP1/2 = complex of TFDP1,TFDP2, E2F4, RBL1
Evidence (PubMed): 11959842, 17531812
Follows, from another pathway: The complex of HDAC1, RBL1 and E2F4 or HDAC1, RBL2, E2F4 or E2F5 binds E2F1 gene promoter

Reaction 5: DREAM complex binds the TOP2A gene promoter
The DREAM complex binds the promoter of the TOP2A gene (Litovchick et al. 2007).
DREAM complex + TOP2A gene => DREAM complex:TOP2A gene
Compartment: nucleoplasm
Where:
  DREAM complex:TOP2A gene = complex of DREAM complex, TOP2A gene
Evidence (PubMed): 17531812
Follows, from another pathway: p130 (RBL2) associates with MuvB to form DREAM complex
Next: step 6

Reaction 6: TOP2A gene gene expression is repressed by the DREAM complex
The DREAM complex directly represses the TOP2A gene transcription (Litovchick et al. 2007).
TOP2A gene => TOP2A
Compartment: nucleoplasm
Negative regulators: DREAM complex:TOP2A gene (active unit: DREAM complex)
Evidence (PubMed): 17531812

Reaction 7: DREAM complex binds the CDC6 gene promoter
The DREAM complex binds the promoter of the CDC6 gene (Litovchick et al. 2007).
DREAM complex + CDC6 gene => DREAM complex:CDC6 gene
Compartment: nucleoplasm
Where:
  DREAM complex:CDC6 gene = complex of DREAM complex, CDC6 gene
Evidence (PubMed): 17531812
Follows, from another pathway: p130 (RBL2) associates with MuvB to form DREAM complex
Next: step 8

Reaction 8: CDC6 gene expression is stimulated by E2F1 and repressed by the DREAM complex
E2F1 directly stimulates transcription of the CDC6 gene (Yan et al., 1998; Ohtani et al., 1998). CDC6 is required to recruit the MCM2-7 replication helicases.
Transcription of the CDC6 gene is directly repressed by the DREAM complex (Litovchick et al. 2007).
CDC6 gene => CDC6
Compartment: nucleoplasm
Activated by: E2F1:TFDP1,TFDP2:CDC6 gene (active unit: DP1/2:E2F1)
Negative regulators: DREAM complex:CDC6 gene (active unit: DREAM complex)
Where:
  E2F1:TFDP1,TFDP2:CDC6 gene = complex of DP1/2:E2F1, CDC6 gene
  DP1/2:E2F1 = complex of E2F1, TFDP1,TFDP2
Evidence (PubMed): 9520412, 17531812, 9778043
Follows, from another pathway: E2F1 binds the CDC6 gene promoter
Leads on, in another pathway, to: CDC6 association with ORC(1-6) at replication origins

Reaction 9: DREAM complex binds the CDC25A gene promoter
The DREAM complex binds the promoter of the CDC25A gene (Litovchick et al. 2007).
DREAM complex + CDC25A gene => DREAM complex:CDC25A gene
Compartment: nucleoplasm
Where:
  DREAM complex:CDC25A gene = complex of DREAM complex, CDC25A gene
Evidence (PubMed): 17531812
Follows, from another pathway: p130 (RBL2) associates with MuvB to form DREAM complex
Next: step 10

Reaction 10: The CDC25A gene transcription is stimulated by MYC and E2F1 and inhibited by the DREAM complex
Binding of the MYC:MAX heterodimer to MYC response elements in the first and second intron of the CDC25A gene activates CDC25A transcription in mid to late G1 (Galaktionov et al. 1996).
Transcription of the CDC25A gene can be directly activated by E2F1 (DeGregori et al. 1995, Vigo et al. 1999).
Transcription of the CDC25A gene is directly inhibited by the DREAM complex (Litovchick et al. 2007).
CDC25A gene => Cdc25A
Compartment: nucleoplasm
Activated by: E2F1:TFDP1,TFDP2:CDC25A gene (active unit: DP1/2:E2F1) | MYC:MAX:CDC25A gene (active unit: MYC:MAX)
Negative regulators: DREAM complex:CDC25A gene (active unit: DREAM complex)
Where:
  E2F1:TFDP1,TFDP2:CDC25A gene = complex of DP1/2:E2F1, CDC25A gene
  MYC:MAX:CDC25A gene = complex of MYC:MAX, CDC25A gene
  MYC:MAX = complex of MAX, MYC
Evidence (PubMed): 8700224, 7623816, 17531812, 10454584
Follows, from another pathway: MYC:MAX binds the CDC25A gene; E2F1 binds the CDC25A gene promoter
Leads on, in another pathway, to: CDC25A dephosphorylates CCNA:CDK1; Dephosphorylation of Cyclin E:Cdk2 complexes by Cdc25A; Cdc25A mediated dephosphorylation of Cyclin A:phospho-Cdk2

Reaction 11: DREAM complex binds the PCNA gene promoter
The DREAM complex binds the promoter of the PCNA gene (Litovchick et al. 2007).
DREAM complex + PCNA gene => DREAM complex:PCNA gene
Compartment: nucleoplasm
Where:
  DREAM complex:PCNA gene = complex of DREAM complex, PCNA gene
Evidence (PubMed): 17531812
Follows, from another pathway: p130 (RBL2) associates with MuvB to form DREAM complex
Next: step 12

Reaction 12: PCNA gene expression is stimulated by E2F1 and repressed by the DREAM complex
E2F1 directly stimulates transcription of the PCNA gene, which encodes the proliferating cell nuclear antigen, a component of the DNA polymerase complex involved in eukaryotic DNA replication (DeGregori et al. 1995, Li et al. 2003).
The PCNA gene transcription is directly repressed by the DREAM complex (Litovchick et al. 2007).
PCNA gene => PCNA
Compartment: nucleoplasm
Activated by: E2F1:TFDP1,TFDP2:PCNA gene (active unit: DP1/2:E2F1)
Negative regulators: DREAM complex:PCNA gene (active unit: DREAM complex)
Where:
  E2F1:TFDP1,TFDP2:PCNA gene = complex of DP1/2:E2F1, PCNA gene
Evidence (PubMed): 7623816, 8050359, 12782299
Follows, from another pathway: E2F1 binds the PCNA gene promoter

Participating genes (19): CDC25A, CDC6, E2F1, E2F4, E2F5, HDAC1, LIN37, LIN52, LIN54, LIN9, MAX, MYC, PCNA, RBBP4, RBL1, RBL2, TFDP1, TFDP2, TOP2A

These steps make up the pathway: Transcription of E2F targets under negative control by DREAM complex
Reactome R-HSA-1362277

Parent pathway: G0 and Early G1

DREAM complex is evolutionarily conserved and is responsible for transcriptional repression of cell cycle-regulated genes in G0 and early G1.
Evidence (PubMed): 17531812